Protoheme biosynthesis in Corynebacterium glutamicum (strain ATCC 13032 / DSM 20300 / JCM 1318 / BCRC 11384 / CCUG 27702 / LMG 3730 / NBRC 12168 / NCIMB 10025 / NRRL B-2784 / 534)

Class: Porphyrin-containing compound metabolism

Member: Coproporphyrin III ferrochelatase, gene cpfC (Cgl1537), UniProt Q8NQA1, EC 4.99.1.9
  coproporphyrin III + Fe(2+) => Fe-coproporphyrin III + 2 H(+) [RHEA:49572]
  Location: Cytoplasm
  Evidence for the pathway: by sequence model
